Schematic Models of Tap46/Tap42/A4 Functions in TOR Signaling Pathways in Eukaryotes.(A) TOR signaling in yeast
The PP2A Regulatory Subunit Tap46, a Component of the TOR Signaling Pathway, Modulates Growth and Metabolism in Plants. Chang Sook Ahn, et al. Plant Cell. 2011 Jan;23(1):185-209. PMC3051261, F11

Schematic Models of Tap46/Tap42/α4 Functions in TOR Signaling Pathways in Eukaryotes.(A) TOR signaling in yeast. There are two functionally distinct TOR complexes in yeast, TORC1 and TORC2. TOR complex 1 (TORC1) contains KOG1, TCO89, LST8, and either TOR1 or TOR2. TORC1 mediates rapamycin-sensitive TOR functions that lead to activation of translation, inhibition of transcription of starvation-responsive genes, and inhibition of protein turnover. Tap42 and Sch9 (an AGC family kinase) are important direct effectors of TORC1. Tap42 interacts with PP2Ac and PP2Ac-like phosphatase subunits and regulates the activity of downstream effectors, such as NPR1, GCN2, and GLN3, for the control of permease turnover, translation, and transcription of starvation-responsive genes, respectively. Sch9 regulates the activity of RNA polymerases I and III to affect ribosome biogenesis among many other functions. TOR complex 2 (TORC2) consists of TOR2, LST8, AVO1, AVO2, and AVO3. TORC2 is insensitive to rapamycin and mediates actin cytoskeleton organization. AVO, adheres voraciously to TOR2; GCN2, general control nonderepressible 2; GLN3, glutamine metabolism 3; KOG1, kontroller of growth 1; LST8, lethal with sec thirteen protein 8; NPR1, nitrogen permease reactivator 1; TCO89, TOR complex one 89.(B) mTOR signaling in mammals. Growth factors and nutrients activate, while stress inactivates, the mammailan TOR complex 1 (mTORC1) that consists of mTOR, Raptor, and mLST8. α4 is the Tap42 homolog in mammals and interacts with PP2Ac and PP2Ac-like subunits. mTORC1 controls cell growth and protein synthesis through the action of S6K (translation activator) and 4E-BP (translation inhibitor). Phosphorylation of S6K and 4E-BP promotes translation via RPS6 and eIF4E, respectively. The α4-PP2Ac complex may control the activity of the effectors S6K and 4E-BP. The α4-PP2Ac is also involved in the repression of apoptosis. The mTORC2 complex that is insensitive to rapamycin consists of mTOR, Rictor, mLST8, and mSin1 and mediates actin cytoskeleton organization. 4E-BP, eukaryotic initiation factor 4E binding protein; eIF4E, eukaryotic initiation factor 4E; mSin1, stress-activated map kinase-interacting protein 1; Raptor, regulatory associated protein of mTOR (KOG1 homolog); Rictor, rapamycin-insensitive companion of mTOR; RPS6, ribosomal protein S6; S6K, ribosomal S6 protein kinase.(C) TOR signaling in plants. The plant TOR complex regulates plant growth, translation, and metabolism in response to growth signals, nutrients, and environmental conditions. The plant TOR complex may consist of TOR, Raptor, and LST8. The TOR complex promotes cell growth and translation through the regulation of S6K and its substrate RPS6. Our results suggest that Tap46 and its associated PP2Ac and PP2Ac-like subunits play a critical role in mediating TOR signaling, leading to the promotion of protein translation and the repression of autophagy, nutrient recycling, and PCD/senescence. It is not known whether TORC2 is present in plants.

Automatic matches of the figure's words to Homo sapiens gene names (unchecked): NPR1, MTOR, EIF4E, RPS6
